small nucleolar RNA SNR13
KEGG ortholog K14868
Symbol: SNR13

Genes in model organisms:
Saccharomyces cerevisiae (budding yeast): SNR13
